Candidate Homo sapiens genes, from OCR of the figure and alias matching: CREB5, CREB3L1, CREB3L2, FOS, RPS6KA5, MSN, EIF2AK3, CREB3L3, PRKAR2B, CREB3, AVPR2, PRKACA, CREB3L4, PRKAR1B, PRKAR1A, ATF1, PRKAR2A, PRKACB, PRKACG, GRIA1, EGR1, CREM, CREB1, ATF2

Caption: Diagram summarizing the effects produced by L-DOPA and haloperidol on cAMP signaling in the striatal MSNs of the direct and indirect pathway. In PD, loss of dopamine in the striatum leads to increased responsiveness of D1Rs, expressed in the direct MSNs of the striatonigral pathway. Administration of L-DOPA increases the production of dopamine and activates D1Rs, which stimulate the cAMP/PKA pathway, thereby phosphorylating DARPP-32 (D32) at Thr34 (Picconi et al., ; Santini et al., , ). A similar effect is produced by haloperidol in the indirect MSNs of the striatopallidal pathway via blockade of D2Rs and disinhibition of A2AR-mediated activation of cAMP signaling (Svenningsson et al., ). The activation of the PKA/DARPP-32 cascade produced by L-DOPA and haloperidol increases the phosphorylation of targets located in the cytoplasm/plasma membrane, such as the GluR1 subunit of the glutamate AMPA receptor (Håkansson et al., ; Santini et al., ). In direct MSNs, L-DOPA promotes ERK signaling. This effect may be exerted via PKA/DARPP-32-mediated regulation of Ras-GRF1 (Mattingly, ) and/or striatal-enriched protein tyrosine phosphatase (Valjent et al., ), which are involved in the regulation of ERK phosphorylation. ERK-dependent activation of MSK1 results in phosphorylation of histone H3 at Ser10 and enhanced expression of c-fos (Santini et al., ). Activation of ERK also increases the expression of zif268 and ΔfosB, which has been associated to LID (Andersson et al., ; Carta et al., ). Increased ΔFosB, in turn, leads to enhanced levels of dynorphin (Andersson et al., ). In the indirect striatopallidal MSNs, the regulation of histone H3 and gene expression exerted by haloperidol occurs independently of the ERK/MSK1 cascade. Thus, histone H3 is regulated via PKA-catalyzed phosphorylation and by concomitant suppression of dephosphorylation, via DARPP-32-mediated inhibition of PP-1 (Bertran-Gonzalez et al., ). In addition, the ability of haloperidol to activate PKA leads to increased phosphorylation of the cAMP-response element binding protein (CREB), which may be involved in the control of Fos expression (Konradi and Heckers, ). The control of multiple signaling pathways exerted by L-DOPA and haloperidol in the MSNs of the direct and indirect pathway may ultimately modify the activity of these neuronal populations, leading to abnormal motor responses, including L-DOPA-induced dyskinesia and extrapyramidal side-effects. Broken lines indicate indirect effects. See text for abbreviations.
Paper: Deciphering the Actions of Antiparkinsonian and Antipsychotic Drugs on cAMP/DARPP-32 Signaling. Alessandra Bonito-Oliva, et al. Front Neuroanat. 2011;5:38. PMC3136733, F1
Pathway figure: Diagram summarizing the effects produced by L-DOPA and haloperidol on cAMP signaling in the striatal MSNs of the direct and indirect pathway
